MNXR119083: reaction in the MetaNetX namespace

Reaction: 9'-hydroxy-aurachin D + H(+) + O2 + NADPH = aurachin RE + NADP(+) + H2O
Mass and charge balanced.
Compounds:
- 9'-hydroxy-aurachin D (MNXM1100788; metacycM:CPD-15908), C25H33NO2, charge 0, SMILES CC(C)=CC(O)C/C(C)=C/CC/C(C)=C/CC1=C(C)NC2=C(C=CC=C2)C1=O
- H(+) (MNXM1; mnx:PROTON), H, charge 1, SMILES [H+]
- O2 (MNXM735438; chebi:15379), O2, charge 0, SMILES O=O
- NADPH (MNXM738702; chebi:57783), C21H26N7O17P3, charge -4, SMILES NC(=O)C1=CN([C@@H]2O[C@H](COP(=O)([O-])OP(=O)([O-])OC[C@H]3O[C@@H](N4C=NC5=C4N=CN=C5N)[C@H](OP(=O)([O-])[O-])[C@@H]3O)[C@@H](O)[C@H]2O)C=CC1
- aurachin RE (MNXM148955; metacycM:CPD-15906), C25H33NO3, charge 0, SMILES CC(C)=CC(O)C/C(C)=C/CC/C(C)=C/CC1=C(C)N(O)C2=C(C=CC=C2)C1=O
- NADP(+) (MNXM5; chebi:58349), C21H25N7O17P3, charge -3, SMILES NC(=O)C1=CC=C[N+]([C@@H]2O[C@H](COP(=O)([O-])OP(=O)([O-])OC[C@H]3O[C@@H](N4C=NC5=C4N=CN=C5N)[C@H](OP(=O)([O-])[O-])[C@@H]3O)[C@@H](O)[C@H]2O)=C1
- H2O (WATER; mnx:WATER), H2O, charge 0, SMILES [H]O[H]
EC numbers: 1.14.13

The same reaction in each source database:
- MetaCyc RXN-15024: 9'-hydroxy-aurachin D + dioxygen + NADPH + H+ => aurachin RE + NADP+ + H2O
- ModelSEED rxn46410: NADPH + O2 + H+ + 9'-hydroxy-aurachin D = H2O + NADP + aurachin RE
